One subsystem of Flahaut2013 - Genome-scale metabolic model of L.lactis (MG1363) (BioModels MODEL1310300000), a genome-scale metabolic model of Lactococcus lactis: 3 reactions and 3 genes.

1. 2 dehydro 3 deoxy phosphogluconate aldolase, EC 4.1.2.14, 4.1.2.55
   2 Dehydro 3 deoxy D gluconate 6 phosphate → Glyceraldehyde 3 phosphate + Pyruvate  (cytoplasm)
   Genes: llmg_0864

2. D mannonate hydrolyase, EC 4.2.1.8
   D_Mannonate → 2 Dehydro 3 deoxy D gluconate + H2O  (cytoplasm)
   Genes: llmg_0859

3. dTDP 4 dehydrorhamnose reductase, EC 1.1.1.133
   dTDP 6 deoxy L mannose + NADP+ ⇌ dTDP 4 dehydro 6 deoxy L mannose + H + Nicotinamide adenine dinucleotide phosphate reduced  (cytoplasm)
   Genes: llmg_0210

Subsystem: Carbohydrate Metabolism